Transport in Escherichia coli BL21(DE3)
Subsystem of iEC1356_Bl21DE3, a genome-scale metabolic model of Escherichia coli BL21(DE3). It holds 28 reactions and 12 genes.
The model file names no subsystems; reactions are grouped by the subsystem or pathway that their identifiers have in BiGG, VMH, KEGG or MetaCyc, so a group may be only a fragment of its pathway.

1. DsbA protein reoxidation reaction (aerobic)
   Periplasmic protein disulfide isomerase I (reduced) [periplasm] + Ubiquinone-8 [cytosol] → Periplasmic protein disulfide isomerase I (oxidized) [periplasm] + Ubiquinol-8 [cytosol]
   Genes: ECD_RS19615 and ECD_RS06195

2. DsbA protein reoxidation reaction (anaerobic)
   Periplasmic protein disulfide isomerase I (reduced) [periplasm] + Menaquinone 8 [cytosol] → Periplasmic protein disulfide isomerase I (oxidized) [periplasm] + Menaquinol 8 [cytosol]
   Genes: ECD_RS19615 and ECD_RS06195

3. Phenylacetic acid transport
   Phenylacetic acid [periplasm] → Phenylacetic acid [cytosol]

4. 3 Nitrotyramine transport via diffusion  extracellular to periplasm
   3 Nitrotyramine [extracellular space] ⇌ 3 Nitrotyramine [periplasm]

5. 4 hydroxy 3 nitrophenylacetaldehyde reversible transport via proton symport  periplasm
   4 Hydroxy 3 Nitro Phenylacetaldehyde [periplasm] → 4 Hydroxy 3 Nitro Phenylacetaldehyde [cytosol]

6. 2.7.7.40-RXN
   CDP-ribitol(2-) [cytosol] + H+ [periplasm] + Diphosphate [cytosol] ⇌ CTP [cytosol] + H+ [cytosol] + D-ribitol 5-phosphate [cytosol]
   Genes: ECD_02822

7. 4 hydroxyphenylacetaldehyde transport
   4-Hydroxyphenylacetaldehyde [periplasm] → 4-Hydroxyphenylacetaldehyde [cytosol]

8. 3 4 dihydroxyphenylacetaldehyde transport
   3,4-Dihydroxyphenylacetaldehyde [periplasm] → 3,4-Dihydroxyphenylacetaldehyde [cytosol]

9. HPA permease
   3 Hydroxyphenylacetic acid [periplasm] → 3 Hydroxyphenylacetic acid [cytosol]
   Genes: ECD_RS22295

10. HPA permease
   4 Hydroxyphenylacetic acid [periplasm] → 4 Hydroxyphenylacetic acid [cytosol]
   Genes: ECD_RS22295

11. lipid II flippase
   Undecaprenyl-diphospho-N-acetylmuramoyl-(N-acetylglucosamine)-L-ala-D-glu-meso-2,6-diaminopimeloyl-D-ala-D-ala [cytosol] → Undecaprenyl-diphospho-N-acetylmuramoyl-(N-acetylglucosamine)-L-ala-D-glu-meso-2,6-diaminopimeloyl-D-ala-D-ala [periplasm]
   Genes: ECD_RS05685

12. 3.6.5.1-RXN
   GTP [cytosol] + H2O [cytosol] + H+ [periplasm] → GDP [cytosol] + H+ [cytosol] + Phosphate [cytosol]
   Genes: ECD_RS13540

13. RXN-8505
   4-Hydroxyphenylacetate [cytosol] + Flavin adenine dinucleotide reduced [cytosol] + H+ [cytosol] + O2 [cytosol] → 3-4-Dihydroxyphenylacetate [cytosol] + Flavin adenine dinucleotide oxidized [cytosol] + H2O [cytosol] + H+ [periplasm]
   Genes: ECD_RS22285

14. core oligosaccharide lipid A transport via vector  periplasm to extracellular
   Core oligosaccharide lipid A with abundances [periplasm] → Periplasmic lipid A binding protein [periplasm] + Core oligosaccharide lipid A [extracellular space]
   Genes: ECD_RS00300 and ECD_RS03085

15. O6 antigen  x4  core oligosaccharide lipid A transport  periplasm to extracellular
   O6 antigen x4 core oligosaccharide lipid A [periplasm] → Periplasmic lipid A binding protein [periplasm] + O6 antigen x4 core oligosaccharide lipid A [extracellular space]
   Genes: ECD_RS00300 and ECD_RS03085

16. enterobacterial common antigen  x4  core oligosaccharide lipid A transport  periplasm to extracellular
   enterobacterial common antigen x4 core oligosaccharide lipid A [periplasm] → Periplasmic lipid A binding protein [periplasm] + (enterobacterial common antigen)x4 core oligosaccharide lipid A [extracellular space]
   Genes: ECD_RS00300 and ECD_RS03085

17. arabinose modified core oligosaccharide lipid A transport via vector  periplasm to extracellular
   4 Amino 4 deoxy L arabinose modified core oligosaccharide lipid A [periplasm] → Periplasmic lipid A binding protein [periplasm] + 4-Amino-4-deoxy-L-arabinose modified core oligosaccharide lipid A [extracellular space]
   Genes: ECD_RS00300 and ECD_RS03085

18. cold Lipid A transport via vector periplasm to extracellular
   Cold adapted KDO 2 lipid A [periplasm] → Periplasmic lipid A binding protein [periplasm] + Cold adapted KDO(2)-lipid (A) [extracellular space]
   Genes: ECD_RS00300 and ECD_RS03085

19. O6 antigen  flippase  cytoplasm to periplasm
   O6 antigen undecaprenyl diphosphate [cytosol] → O6 antigen undecaprenyl diphosphate [periplasm]
   Genes: ECD_RS10240

20. core oligosaccharide lipid A transport via ABC system periplasm
   ATP [cytosol] + Core oligosaccharide lipid A with laurate [cytosol] + H2O [cytosol] → ADP [cytosol] + Core oligosaccharide lipid A with laurate [periplasm] + H+ [cytosol] + Phosphate [cytosol]
   Genes: ECD_RS04875

21. lipidA  A Structure  transport via ABC system  periplasm
   ATP [cytosol] + H2O [cytosol] + KDO 2 lipid A [cytosol] → ADP [cytosol] + H+ [cytosol] + KDO 2 lipid A [periplasm] + Phosphate [cytosol]
   Genes: ECD_RS04875

22. lipidA  B Structure  transport via ABC system  periplasm
   ATP [cytosol] + H2O [cytosol] + KDO 2 lipid A with laurate [cytosol] → ADP [cytosol] + H+ [cytosol] + KDO 2 lipid A with laurate [periplasm] + Phosphate [cytosol]
   Genes: ECD_RS04875

23. lipid IVa transport
   2,3,2'3'-Tetrakis(beta-hydroxymyristoyl)-D-glucosaminyl-1,6-beta-D-glucosamine 1,4'-bisphosphate [cytosol] → 2,3,2'3'-Tetrakis(beta-hydroxymyristoyl)-D-glucosaminyl-1,6-beta-D-glucosamine 1,4'-bisphosphate [periplasm]
   Genes: ECD_RS17600 or ECD_RS04875

24. diphosphoethanolamine lipid IVa transport via vector periplasm to extracellular
   1' 4' bisphosphoethanolamin lipidIVa [periplasm] → 1' 4' bisphosphoethanolamin lipidIVa [extracellular space] + Periplasmic lipid A binding protein [periplasm]
   Genes: ECD_RS00300 and ECD_RS03085

25. Lipid IVa core transport via vector periplasm to extracellular
   2 3 2'3' Tetrakis beta hydroxymyristoyl D glucosaminyl 1 6 beta D glucosamine 1 4' bisphosphate [periplasm] → Periplasmic lipid A binding protein [periplasm] + 2 3 2'3' Tetrakis beta hydroxymyristoyl D glucosaminyl 1 6 beta D glucosamine 1 4' bisphosphate [extracellular space]
   Genes: ECD_RS00300 and ECD_RS03085

26. Lipid A transport via vector periplasm to extracellular
   KDO 2 lipid A [periplasm] → Periplasmic lipid A binding protein [periplasm] + KDO(2)-lipid (A) [extracellular space]
   Genes: ECD_RS00300 and ECD_RS03085

27. phosphoethanolamine Lipid A transport via vector periplasm to extracellular
   Phosphoethanolamine KDO 2 lipid A [periplasm] → Periplasmic lipid A binding protein [periplasm] + Phosphoethanolamine KDO(2)-lipid (A) [extracellular space]
   Genes: ECD_RS00300 and ECD_RS03085

28. Lipid IVa transport via vector periplasm to extracellular
   2 3 2'3' Tetrakis beta hydroxymyristoyl D glucosaminyl 1 6 beta D glucosamine 1 4' bisphosphate [periplasm] → Periplasmic lipid A binding protein [periplasm] + 2,3,2'3'-Tetrakis(beta-hydroxymyristoyl)-D-glucosaminyl-1,6-beta-D-glucosamine 1,4'-bisphosphate [extracellular space]
   Genes: ECD_RS00300 and ECD_RS03085

Genes: ECD_RS19615, ECD_RS06195, ECD_02822, ECD_RS22295, ECD_RS05685, ECD_RS13540, ECD_RS22285, ECD_RS00300, ECD_RS03085, ECD_RS10240, ECD_RS04875, ECD_RS17600